illudin M
Homo sapiens, Comparative Toxicogenomics Database, MeSH C052673

Effects on cell and tissue processes:
- illudin M analog results in increased apoptotic process, in Breast, Cell Line, Tumor (PMID 21848340)
- illudin M results in increased apoptotic process, in Breast, Cell Line, Tumor (PMID 21848340)
- 2-(2-amino-3-methoxyphenyl)-4H-1-benzopyran-4-one inhibits the reaction [illudin M analog results in decreased cell population proliferation], in HCT116 Cells (PMID 21848340)
- 2-(2-amino-3-methoxyphenyl)-4H-1-benzopyran-4-one inhibits the reaction [illudin M results in decreased cell population proliferation], in HCT116 Cells (PMID 21848340)
- illudin M analog results in decreased cell population proliferation, in Breast, Cell Line, Tumor (PMID 21848340)
- illudin M analog results in decreased cell population proliferation, in MCF-7 Cells (PMID 21848340)
- illudin M analog results in decreased cell population proliferation, in HT29 Cells (PMID 21848340)
- illudin M analog results in decreased cell population proliferation, in HL-60 Cells (PMID 21848340)
- illudin M analog results in decreased cell population proliferation, in HCT116 Cells (PMID 21848340)
- illudin M analog results in decreased cell population proliferation, in Cervix Uteri, Cell Line, Tumor (PMID 21848340)
- illudin M analog results in decreased cell population proliferation, in Skin, Cell Line, Tumor (PMID 21848340)
- illudin M results in decreased cell population proliferation, in HCT116 Cells (PMID 21848340)
- pyrazolanthrone inhibits the reaction [illudin M analog results in decreased cell population proliferation], in HCT116 Cells (PMID 21848340)
- illudin M analog results in decreased negative regulation of mitotic cell cycle, in HCT116 Cells (PMID 21848340)
